Signed pathway graph from NCI-PID. Organism: Homo sapiens.

response to hypoxia activates transcription of (+) CITED2; SLC2A1; ADORA2A; FXN; TWIST1
ETS1 activates transcription of (+) FLT1; KDR
APEX1 activates or gives rise to (+) HIF2A/ARNT
EIF3E promotes (+) degradation (process)
ELK1 activates transcription of (+) CITED2
FIH (dimer) activates or gives rise to (+) EPAS1
PHD1-3 activates or gives rise to (+) EPAS1
SP1 activates transcription of (+) MT1-MMP
oxygen homeostasis activates or gives rise to (+) EPAS1
HIF2A/ARNT is a complex of ARNT, EPAS1
HIF2A/ARNT activates or gives rise to (+) HIF2A/ARNT
HIF2A/ARNT activates transcription of (+) CITED2; SLC2A1; ADORA2A; FXN; TWIST1; MT1-MMP; EPO; VEGFA; SLC11A2; SERPINE1; ABCG2; EFNA1; POU5F1; PGK1; BHLHE40; FLT1; KDR
HIF2A/ARNT suppresses (-) neuron apoptosis (process)
HIF2A/ARNT/SIRT1 is a complex of response to hypoxia, SIRT1, HIF2A/ARNT
HIF2A/ARNT/SIRT1 activates transcription of (+) EPO
POU5F1 promotes (+) germ cell development (process)
EPAS1 is released or formed from Cbp/p300, EPAS1, HIF2A/ARNT
EPAS1 promotes (+) degradation (process)
VHL/Elongin B/Elongin C/HIF2A is a complex of VHL/Elongin B/Elongin C, EPAS1
VHL/Elongin B/Elongin C/HIF2A promotes (+) proteasomal ubiquitin-dependent protein catabolic process (process)
HIF2A/ARNT/Cbp/p300 is a complex of Cbp/p300, EPAS1, HIF2A/ARNT

Genes (26): ABCG2, ADORA2A, APEX1, ARNT, BHLHE40, CITED2, EFNA1, EIF3E, ELK1, EPAS1, EPO, ETS1, FLT1, FXN, KDR, MMP14, PGK1, POU5F1, SERPINE1, SIRT1, SLC11A2, SLC2A1, SP1, TWIST1, VEGFA, VHL

Pathway: HIF-2-alpha transcription factor network